Reaction: 1,2-Diacyl-sn-glycerol(20:5(5Z,8Z,11Z,14Z,17Z)/20:5(5Z,8Z,11Z,14Z,17Z)) (MNXM1091561) + Phosphatidylethanolamine(18:1(9Z)/20:5(5Z,8Z,11Z,14Z,17Z)) (MNXM1093883) = Triacylglycerol (20:5(5Z,8Z,11Z,14Z,17Z)/20:5(5Z,8Z,11Z,14Z,17Z)/20:5(5Z,8Z,11Z,14Z,17Z)) (MNXM1094232) + 1-Oleoylglycerophosphoethanolamine (Delta 9) (MNXM9584)
Not balanced or not checked.
Compounds:
- 1,2-Diacyl-sn-glycerol(20:5(5Z,8Z,11Z,14Z,17Z)/20:5(5Z,8Z,11Z,14Z,17Z)) (MNXM1091561; biggM:12dgr205n3)
- Phosphatidylethanolamine(18:1(9Z)/20:5(5Z,8Z,11Z,14Z,17Z)) (MNXM1093883; biggM:pe1819Z205n3)
- Triacylglycerol (20:5(5Z,8Z,11Z,14Z,17Z)/20:5(5Z,8Z,11Z,14Z,17Z)/20:5(5Z,8Z,11Z,14Z,17Z)) (MNXM1094232; biggM:tag205n3205n3205n3)
- 1-Oleoylglycerophosphoethanolamine (Delta 9) (MNXM9584; biggM:peole_hs), C23H46NO7P, charge 0, SMILES CCCCCCCC/C=C/CCCCCCCC(=O)OCC(O)COP(=O)(O)OCCN

The same reaction in each source database:
- BiGG: 1-Acyl-sn-glycero-3-phosphoethanolamine (n-C18:1) + Triacylglycerol (20:5(5Z,8Z,11Z,14Z,17Z)/20:5(5Z,8Z,11Z,14Z,17Z)/20:5(5Z,8Z,11Z,14Z,17Z)) = 1,2-Diacyl-sn-glycerol(20:5(5Z,8Z,11Z,14Z,17Z)/20:5(5Z,8Z,11Z,14Z,17Z)) + Phosphatidylethanolamine(18:1(9Z)/20:5(5Z,8Z,11Z,14Z,17Z))

Names: Phospholipid: diacylglycerol acyltransferase (20:5(5Z,8Z,11Z,14Z,17Z)/20:5(5Z,8Z,11Z,14Z,17Z)/20:5(5Z,8Z,11Z,14Z,17Z))

Source identifiers: BiGG PLDAGAT_EPA_EPA_EPA_PE_13_c
MetaNetX MNXR161127
